An Interactive Computer Model Of Rabbit Ventricular Myocyte Ion Channels and Ca Transport, 2001 (CellML model, repository Chaste/cellml)

Publication: PMID 11698264

This is the original unchecked version of the model imported from the previous CellML model repository, 24-Jan-2006.
In 2001 Jose Puglisi and Donald Bers published an interactive computer model of rabbit ventricular myocyte ion channels and Ca transport (see the figure below). An interactive computer program, LabHEART, was developed to simulate the action potential, ionic currents and Ca handling mechanisms in a rabbit ventricular myocyte. Please click here to download the latest version of LabHeart.
Since Hodgkin and Huxley published their mathematical model of the squid axon in 1952 several groups have extended this modelling to cardiac ionic currents and action potentials. Ca also plays an essential role in cardiac excitation-contraction coupling, and the dynamic interplay between the action potential and Ca regulation mechanisms has come to be included in cardiac cell models.
Of the many electrophysiological models, Luo and Rudy's dynamic model (1994) has perhaps become the standard, updated with modifications based on experimental data generated by other research groups (for example Zeng, Laurita, Rosenbaum and Rudy (1995), Shaw and Rudy (1997), Viswanathan, Shaw and Rudy (1999) and Faber and Rudy (2000)). Jose Puglisi and Donald Bers adapted the equations from Luo and Rudy to rabbit ventricular myocytes using values obtained from the literature and from their own laboratory. The main differences between this model and Luo-Rudy II is the inclusion of a transient outward K current (i_to) and Ca-activated Cl current (i_Cl_Ca), as well as altering the kinetics of the T-type Ca channel (i_Ca_T), the rapid component of the delayed rectifier K current (i_Kr) and the rescaling of several conductances to match results in the rabbit ventricle.
The complete original paper reference is cited below:
LabHEART: an interactive computer model of rabbit ventricular myocyte ion channels and Ca transport, Jose L. Puglisi and Donald M. Bers, 2001, American Journal of Physiology , 281, C2049-C2060. PubMed ID: 11698264

Component membrane
  values: V = -84.09 millivolt, R = 8314 millijoule per mole kelvin, T = 310 kelvin, F = 96845 coulomb per mole, C = 1 microF, I_stim = -100 microA per microF, stim_period = 1000 millisecond, stim_duration = 1 millisecond, stim_amplitude = -100 microA per microF
  d(V)/dtime = (I_stim - (i_Na + i_Ca_L + i_Ca_T + i_Kr + i_Ks + i_NaCa + i_K1 + i_Kp + i_p_Ca + i_Na_b + i_Ca_b + i_NaK + i_to + i_Cl_Ca)) / C
Component fast_sodium_current
  values: E_Na = 70.54 millivolt, g_Na = 8 milliS per microF
  i_Na = g_Na * m^3 * h * j * (V - E_Na)
Component fast_sodium_current_m_gate
  alpha_m = 0.32 * (V + 47.13) / (1 - exp((-0.1) * (V + 47.13)))
  beta_m = 0.08 * exp((-V) / 11)
  d(m)/dtime = alpha_m * (1 - m) - beta_m * m
Component fast_sodium_current_h_gate
  alpha_h = {0.135 * exp((80 + V) / (-6.8)) if V < -40; otherwise 0}
  beta_h = {3.56 * exp(0.079 * V) + 310000 * exp(0.35 * V) if V < -40; otherwise 1 / (0.13 * (1 + exp((-(V + 10.66)) / 11.1)))}
  d(h)/dtime = alpha_h * (1 - h) - beta_h * h
Component fast_sodium_current_j_gate
  alpha_j = {((-127140) * exp(0.2444 * V) - 3.474e-05 * exp((-0.04391) * V)) * (V + 37.78) / (1 + exp(0.311 * (V + 79.23))) if V < -40; otherwise 0}
  beta_j = {0.1212 * exp((-0.01052) * V) / (1 + exp((-0.1378) * (V + 40.14))) if V < -40; otherwise 0.3 * exp((-2.535e-07) * V) / (1 + exp((-0.1) * (V + 32)))}
  d(j)/dtime = alpha_j * (1 - j) - beta_j * j
Component L_type_Ca_channel
  values: P_Ca = 0.00054 cm per second, P_Na = 6.75e-07 cm per second, P_K = 1.93e-07 cm per second, gamma_Cai = 1, gamma_Cao = 0.34, gamma_Nai = 0.75, gamma_Nao = 0.75, gamma_Ki = 0.75, gamma_Ko = 0.75
  i_CaCa = d * f * f_Ca * I_CaCa
  i_CaNa = d * f * f_Ca * I_CaNa
  i_CaK = d * f * f_Ca * I_CaK
  I_CaCa = P_Ca * 2^2 * V * F^2 / (R * T) * (gamma_Cai * Cai * exp(2 * V * F / (R * T)) - gamma_Cao * Cao) / (exp(2 * V * F / (R * T)) - 1)
  I_CaNa = P_Na * 1^2 * V * F^2 / (R * T) * (gamma_Nai * Nai * exp(1 * V * F / (R * T)) - gamma_Nao * Nao) / (exp(1 * V * F / (R * T)) - 1)
  I_CaK = P_K * 1^2 * V * F^2 / (R * T) * (gamma_Ki * Ki * exp(1 * V * F / (R * T)) - gamma_Ko * Ko) / (exp(1 * V * F / (R * T)) - 1)
  i_Ca_L = i_CaCa + i_CaK + i_CaNa
Component L_type_Ca_channel_d_gate
  alpha_d = d_infinity / tau_d
  d_infinity = 1 / (1 + exp(-(V + 10) / 6.24))
  tau_d = d_infinity * (1 - exp(-(V + 10) / 6.24)) / (0.035 * (V + 10))
  beta_d = (1 - d_infinity) / tau_d
  d(d)/dtime = alpha_d * (1 - d) - beta_d * d
Component L_type_Ca_channel_f_gate
  alpha_f = f_infinity / tau_f
  f_infinity = 1 / (1 + exp((V + 35.06) / 8.6)) + 0.6 / (1 + exp((50 - V) / 20))
  tau_f = 1 / (0.0197 * exp(-(0.0337 * (V + 10))^2) + 0.02)
  beta_f = (1 - f_infinity) / tau_f
  d(f)/dtime = alpha_f * (1 - f) - beta_f * f
Component L_type_Ca_channel_f_Ca_gate
  values: Km_Ca = 0.6 micromolar
  f_Ca = 1 / (1 + (Cai / Km_Ca)^2)
Component T_type_Ca_channel
  values: g_Ca_T = 0.05 milliS per microF
  i_Ca_T = g_Ca_T * b * g * (V - E_Ca)
  E_Ca = R * T / (2 * F) * ln(Cao / Cai)
Component T_type_Ca_channel_b_gate
  d(b)/dtime = (b_infinity - b) / tau_b
  b_infinity = 1 / (1 + exp((-(V + 48)) / 6.1))
  tau_b = 0.1 + 5.4 / (1 + exp((V + 100) / 33))
Component T_type_Ca_channel_g_gate
  d(g)/dtime = (g_infinity - g) / tau_g
  g_infinity = 1 / (1 + exp((V + 66) / 6.6))
  tau_g = 8 + 32 / (1 + exp((V + 65) / 5))
Component rapid_time_dependent_potassium_current
  values: g_Kr = 0.035 milliS per microF
  g_Kr = 0.02612 * sqrt(Ko / 5.4)
  E_Kr = R * T / F * ln(Ko / Ki)
  i_Kr = g_Kr * Xr * Rr * (V - E_Kr)
Component rapid_time_dependent_potassium_current_Xr_gate
  d(Xr)/dtime = (Xr_infinity - Xr) / tau_Xr
  Xr_infinity = 1 / (1 + exp((-(V + 50)) / 7.5))
  tau_Xr = 1 / (0.00138 * (V + 7) / (1 - exp((-0.123) * (V + 7))) + 0.00061 * (V + 10) / exp(0.145 * (V + 10) * 0.145 - 1))
Component rapid_time_dependent_potassium_current_Rr_gate
  Rr = 1 / (1 + exp((V + 33) / 22.4))
Component slow_time_dependent_potassium_current
  values: p_Ca = 0.01833, P_NaK = 0.01833
  g_Ks = (0.057 + 0.19) / (1 + exp((-7.2 + p_Ca) / 0.6))
  p_Ca = -log10(Cai) + 3
  E_Ks = R * T / F * ln((Ko + P_NaK * Nao) / (Ki + P_NaK * Nai))
  i_Ks = g_Ks * Xs^2 * (V - E_Ks)
Component slow_time_dependent_potassium_current_Xs_gate
  d(Xs)/dtime = (Xs_infinity - Xs) / tau_Xs
  Xs_infinity = 1 / (1 + exp((-(V + -1.5)) / 16.7))
  tau_Xs = 1 / (7.19e-05 * (V + 30) / (1 - exp((-0.148) * (V + 30))) + 0.000131 * (V + 30) / (exp(0.0687 * (V + 30)) - 1))
Component Na_Ca_exchanger
  values: K_NaCa = 2600 microA per microF, K_mNa = 87.5 millimolar, K_sat = 0.1, eta = 0.35
  i_NaCa = K_NaCa * 1 / (K_mNa^3 + Nao^3) * 1 / (K_mCa + Cao) * 1 / (1 + K_sat * exp((eta - 1) * V * F / (R * T))) * (exp(eta * V * F / (R * T)) * Nai^3 * Cao - exp((eta - 1) * V * F / (R * T)) * Nao^3 * Cai)
Component time_independent_potassium_current
  values: g_K1 = 0.54 milliS per microF
  g_K1 = 0.75 * sqrt(Ko / 5.4)
  E_K1 = R * T / F * ln(Ko / Ki)
  i_K1 = g_K1 * K1_infinity * (V - E_K1)
Component time_independent_potassium_current_K1_gate
  alpha_K1 = 1.02 / (1 + exp(0.2385 * (V - E_K1 - 59.215)))
  beta_K1 = (0.49124 * exp((V + 5.476 - E_K1) / 12.45) + exp((V - (E_K1 + 594.31)) / 16.2)) / (1 + exp((-0.5143) * (V - (E_K1 + 4.753))))
  K1_infinity = alpha_K1 / (alpha_K1 + beta_K1)
Component plateau_potassium_current
  values: g_Kp = 0.008 milliS per microF
  E_Kp = E_K1
  Kp = 1 / (1 + exp((7.488 - V) / 5.98))
  i_Kp = g_Kp * Kp * (V - E_Kp)
Component sarcolemmal_calcium_pump
  values: K_mpCa = 0.5 micromolar, I_pCa = 1.15 microA per microF
  i_p_Ca = I_pCa * Cai / (K_mpCa + Cai)
Component sodium_background_current
  values: g_Nab = 0.00141 milliS per microF
  E_NaN = E_Na
  i_Na_b = g_Nab * (V - E_NaN)
Component calcium_background_current
  values: g_Cab = 0.003016 milliS per microF
  E_CaN = R * T / (2 * F) * ln(Cao / Cai)
  i_Ca_b = g_Cab * (V - E_CaN)
Component sodium_potassium_pump
  values: K_mNai = 10 millimolar, K_mKo = 1.5 millimolar
  f_NaK = 1 / (1 + 0.1245 * exp((-0.1) * V * F / (R * T)) + 0.0365 * sigma * exp(-V * F / (R * T)))
  sigma = 1 / 7 * (exp(Nao / 67.3) - 1)
  i_NaK = I_NaK * f_NaK * 1 / (1 + sqrt((K_mNai / Nai)^3)) * Ko / (Ko + K_mKo)
Component calcium_activated_current
  values: K_mCa = 0.1 micromolar, g_Cl = 10 milliS per microF
  i_Cl_Ca = g_Cl * (V - E_Cl) / (1 + K_mCa / Cai)
Component transient_outward_potassium_current
  values: g_to = 0.06 milliS per microF
  i_to = g_to * X_to * Y_to * (V - E_K)
Component transient_outward_potassium_current_X_to_gate
  values: X_to = 3.742e-05
  alpha_X_to = 0.04561 * exp(0.03577 * V)
  beta_X_to = 0.0989 * exp((-0.06237) * V)
Component transient_outward_potassium_current_Y_to_gate
  values: Y_to = 1
  alpha_Y_to = 0.005415 * exp((-(V + 33.5) / 5) / (1 + 0.051335 * exp(-(V + 33.5) / 5)))
  beta_Y_to = 0.005415 * exp((V + 33.5) / 5 / (1 + 0.051335 * exp((V + 33.5) / 5)))
Component Ca_buffers_in_the_myoplasm
  values: K_mTRPN = 0.5 micromolar, K_mCMDN = 2.38 micromolar, TRPN_max = 70 micromolar, CMDN_max = 50 micromolar
  TRPN_buff = TRPN_max * Cai / (Cai + K_mTRPN)
  CMDN_buff = CMDN_max * Cai / (Cai + K_mCMDN)
Component calcium_fluxes_in_the_SR
  values: tau_on = 2 millisecond, tau_off = 2 millisecond, tau_tr = 180 millisecond, t = 0 millisecond, K_mrel = 0.8 micromolar, delta_Ca_ith = 0.18 micromolar, CSQN_max = 10 millimolar, CSQN_th = 0.7 millimolar, K_mCSQN = 0.8 millimolar, K_mup = 0.92 micromolar, I_up = 0.005 millimolar per millisecond, Ca_NSR_max = 0.15 millimolar
  i_rel = G_rel * (Ca_JSR - Cai)
  G_rel = G_rel_max * (delta_Ca_i2 - delta_Ca_ith) / (K_mrel + delta_Ca_i2 - delta_Ca_ith) * (1 - exp(-t / tau_on)) * exp(-t / tau_off)
  G_rel_max = {0 if delta_Ca_i2 < delta_Ca_ith; otherwise 60}
  CSQN_buff = CSQN_max * Ca_JSR / (Ca_JSR + K_mCSQN)
  i_up = I_up * Cai / (Cai + K_mup)
  i_leak = K_leak * Ca_NSR
  K_leak = I_up / Ca_NSR_max
  i_tr = (Ca_NSR - Ca_JSR) / tau_tr
Component ionic_concentrations
  values: Nai = 10 millimolar, Nao = 140 millimolar, Cai = 0.12 micromolar, Cao = 1.8 millimolar, Ki = 145 millimolar, Ko = 5.4 millimolar, Ca_NSR = 15 millimolar, A_cap = 0.000153 mm2
  d(Nai)/dtime = (-(i_Na + i_CaNa + i_Na_b + i_NaCa * 3 + i_NaK * 3)) * A_cap / (V_myo * F)
  d(Cai)/dtime = (i_CaCa + i_p_Ca + i_Ca_b + i_Ca_T - i_NaCa) * A_cap / (2 * V_myo * F) + i_rel * V_JSR / V_myo + (i_leak - i_up) * V_NSR / V_myo
  d(Ki)/dtime = (-(i_CaK + i_Kr + i_Ks + i_K1 + i_Kp + i_to + -i_NaK * 2)) * A_cap / (V_myo * F)
  d(Ko)/dtime = (i_CaK + i_Kr + i_Ks + i_K1 + i_Kp + i_to + -i_NaK * 2) * A_cap / (V_cleft * F)
  d(Ca_JSR)/dtime = -(i_rel - i_tr * V_NSR / V_JSR)
  d(Ca_NSR)/dtime = -(i_leak + i_tr - i_up)
  d(Ca_foot)/dtime = (-i_CaCa) * A_cap / (2 * V_myo * F) * R_A_V